Pathway: chorismate biosynthesis
Organism: Anaeromyxobacter sp. (strain Fw109-5)

Class: Metabolic intermediate biosynthesis

Sub-pathway: chorismate from D-erythrose 4-phosphate and phosphoenolpyruvate
Step 4 of 7: Shikimate dehydrogenase (NADP(+)), gene aroE (Anae109_0205), UniProt A7H6S7, EC 1.1.1.25
  shikimate + NADP(+) = 3-dehydroshikimate + NADPH + H(+) [RHEA:17737]
  Evidence for the pathway: by sequence model
Step 6 of 7: 3-phosphoshikimate 1-carboxyvinyltransferase, gene aroA (Anae109_0204), UniProt A7H6S6, EC 2.5.1.19
  3-phosphoshikimate + phosphoenolpyruvate => 5-O-(1-carboxyvinyl)-3-phosphoshikimate + phosphate [RHEA:21256]
  Location: Cytoplasm
  Function: Catalyzes the transfer of the enolpyruvyl moiety of phosphoenolpyruvate (PEP) to the 5-hydroxyl of shikimate-3-phosphate (S3P) to produce enolpyruvyl shikimate-3-phosphate and inorganic phosphate.
  Evidence for the pathway: by sequence model
Step 7 of 7: Chorismate synthase, gene aroC (Anae109_0206), UniProt A7H6S8, EC 4.2.3.5
  5-O-(1-carboxyvinyl)-3-phosphoshikimate = chorismate + phosphate [RHEA:21020]
  Cofactors: FMNH2
  Function: Catalyzes the anti-1,4-elimination of the C-3 phosphate and the C-6 proR hydrogen from 5-enolpyruvylshikimate-3-phosphate (EPSP) to yield chorismate, which is the branch point compound that serves as the starting substrate for the three terminal pathways of aromatic amino acid biosynthesis. This reaction introduces a second double bond into the aromatic ring system.
  Evidence for the pathway: by sequence model
